Drug: Methaniazide (INN)
KEGG drug D08198

## Properties
Formula: C7H9N3O4S
Exact mass: 231.0314
Mol weight: 231.23

## Efficacy
Antibacterial (tuberculostatic)

## Cross-references
CAS: 13447-95-5
PubChem: 96024888
LigandBox: D08198
NIKKAJI: J8.114K
